Working Model for the Role of REGG in SpermatogenesisREGG suppresses p53 through regulation of proteasomal degradation
The REGγ-Proteasome Regulates Spermatogenesis Partially by P53-PLZF Signaling. Xiao Gao, et al. Stem Cell Reports. 2019 Sep 10;13(3):559-571. PMC6742627, F7

Working Model for the Role of REGγ in SpermatogenesisREGγ suppresses p53 through regulation of proteasomal degradation. In the absence of p53, negative regulation of the Plzf promoter by p53 is also absent. Plzf is transcribed and PLZF can function in germ cell development. REGγ deficiency leads to the defect of germ cell development and male subfertility. Mechanistically, REGγ loss results in the accumulation of p53 protein by disruption of REGγ-mediated p53 protein degradation; this subsequently leads to the decreased expression of PLZF through p53 direct inhibition at the transcriptional level. The REGγ-p53-PLZF regulatory pathway provides a new mechanism to understand the role of REGγ in the regulation of spermatogenesis.
